hsa-miR-155-5p
Homo sapiens, DIANA-TarBase

Experimentally supported targets (363):
AAK1, AASDHPPT, ABAT, ACAP2, ADAR, ADNP2, AFF4, AGTR1, AHRR, AICDA, AIMP1, AKT3, ANKFY1, ANKRD12, ANKRD40, ANTXR2, ANXA2, AP1S2, ARFGEF2, ARHGEF6, ARID2, ARL10, ARL5B, ARL8B, ASAP1,
ASF1A, ASPH, ATG14, ATP2B1, AZI2, BACH1, BEND4, BET1, BIRC3, BRIP1, BRWD1, BRWD3, BTBD1, BTBD7, BTN2A2, C1GALT1, C5orf24, C9orf78, CARD11, CARHSP1, CBR4, CCDC126, CCDC137, CD274, CDC42EP3,
CDC42EP4, CDC73, CDCA7, CDKN1A, CEBPB, CEP170, CEP57, CERS6, CFLAR, CHD6, CHD8, CKAP5, CLCN3, CLDN1, CLIC4, CLNS1A, CNIH1, COQ10B, CRLF3, CSDE1, CSE1L, CSRNP2, CTNND1, CTTNBP2NL, DAZAP2,
DCAF10, DCLRE1C, DDHD1, DFFA, DIMT1, DIS3L, DNAJB1, DNAJB14, DOCK1, DOCK10, DPH6, DPY19L1, DSG2, DUSP10, E2F2, EDEM1, EEF2, EIF5B, ELMO1, EMP1, EMSY, EPG5, EXPH5, FAM135A, FAM168A,
FAM169A, FAM177A1, FAM76A, FBXL5, FBXO11, FCHSD2, FERMT3, FGF9, FGR, FMNL2, FOSL2, FOXO1, FRK, GANAB, GDAP2, GFOD1, GFPT1, GMNN, GNAS, GOLPH3, GPBP1, GPD1L, GTPBP4, GYG1, H2BC12,
HCFC2, HDHD2, HECTD1, HLA-DPA1, HOMEZ, HSDL1, ICAM1, IL6ST, IL7, INKA2, IPCEF1, IRF2BP2, IRS2, JADE1, KANSL1, KAT2A, KAT6A, KATNAL1, KBTBD2, KCNN3, KDM4C, KIAA0040, KIF14, KIF3A, KLHL8,
KSR1, KYAT3, LATS2, LDAH, LHFPL2, LMO4, LRCH1, LRRC59, LSM14A, LTAP1, LTBP4, LUZP1, LYSMD3, MAP3K10, MAP3K14, MARCHF6, MARK2, MBNL3, MCM10, MCTP1, MDM2, MED12, MEST, MEX3C, MFF,
MFSD6, MICB, MIDN, MIER1, MINAR2, MOB1A, MPLKIP, MRPS18C, MSL3, MTPN, MXD3, MYB, MYO1E, NAMPT, NAPEPLD, NFATC2IP, NFIA, NFKB1, NFYC, NIPBL, NKX3-1, NR2C2, NT5DC1, NUCKS1, NUP153,
NUP160, OPTN, OSTM1, PAK2, PALS1, PANK3, PAPOLA, PARP14, PAWR, PCGF5, PCNX1, PDCD11, PDCD4, PDE12, PDLIM5, PFKP, PHACTR2, PICALM, PNPT1, POLE3, POLH, PPM1A, PPM1K, PPP1CC, PPP2CB,
PPP6C, PPTC7, PRKAR1A, PRKAR2A, PRKCI, PSKH1, PSMA5, PTBP3, PTPN12, PTPRJ, RAB21, RAB3GAP1, RABGAP1, RANBP9, RAPGEF2, RBM12, RBM15B, RBM47, RC3H2, REL, RELA, RGL1, RIF1, RNF19A, RNF8,
RNH1, RORA, RPS20, RPS6KA3, RPS6KA5, RSBN1L, SAAL1, SASH3, SCAMP1, SDCBP, SEC11C, SEPTIN8, SERTAD2, SFT2D1, SFT2D2, SFXN1, SH3PXD2A, SHOC2, SIN3A, SIN3B, SKI, SLC11A2, SLC20A1, SLC25A43, SLC30A1,
SLC30A7, SLC35A5, SLC35F6, SLC61A1, SMAD5, SNAP29, SNX29, SOCS1, SOCS5, SOX6, SOX9, SP1, SPARC, SPI1, SRPK2, SSH2, SSX2IP, ST6GAL1, STAG2, STAT1, STK38, SUZ12, SYNRG, TAB2, TAOK3,
TBC1D14, TBC1D20, TCF12, TCF7L2, TECPR2, TET3, TMEM14C, TMEM69, TMPO, TMX1, TMX3, TNPO1, TP53INP1, TP63, TPRKB, TRAF3, TRAK1, TRIM32, TRIO, TRIP11, TRIP13, TRMT112, TRPS1, TSC22D2, TSPAN14,
TUBA1B, TWF1, TXNDC11, UBE2J2, UBE2V2, UMAD1, USO1, USP12, USP14, USP33, USPL1, UTP14C, VCPIP1, VEZF1, VMA21, VTI1A, WASHC5, WDFY3, WEE1, WIPI2, XIAP, XRN1, YME1L1, YOD1, YWHAE,
ZBTB38, ZBTB5, ZFP36, ZKSCAN1, ZKSCAN5, ZNF217, ZNF260, ZNF507, ZNF639, ZNF644, ZNF652, ZNF701, ZNF703
